Curated chemical-gene interactions, Comparative Toxicogenomics Database
Organism: Periplaneta americana

Effects on cell and tissue processes:
- the compound results in increased negative regulation of acetylcholine-gated cation channel activity, in Ganglia, Invertebrate, Neurons, Cells, Cultured (PMID 27514662)

Compound: Dihydro-beta-Erythroidine (MeSH D004079)
